Reaction: 1,2-Diacyl-sn-glycerol(16:1(9Z)/16:2(9Z,12Z)) (MNXM1091521) + Digalactosyl-diacylglycerol(18:1(9Z)/16:2(9Z,12Z)) (MNXM1092841) = 1,2-Diacyl-3-O-galactosyl-sn-glycerol(16:1(9Z)/16:2(9Z,12Z)) (MNXM1093367) + 1,2-Diacyl-3-O-galactosyl-sn-glycerol(18:1(9Z)/16:2(9Z,12Z)) (MNXM1093374)
Not balanced or not checked.
Compounds:
- 1,2-Diacyl-sn-glycerol(16:1(9Z)/16:2(9Z,12Z)) (MNXM1091521; biggM:12dgr1619Z162n4)
- Digalactosyl-diacylglycerol(18:1(9Z)/16:2(9Z,12Z)) (MNXM1092841; biggM:dgdg1819Z162n4)
- 1,2-Diacyl-3-O-galactosyl-sn-glycerol(16:1(9Z)/16:2(9Z,12Z)) (MNXM1093367; biggM:mgdg1619Z162n4)
- 1,2-Diacyl-3-O-galactosyl-sn-glycerol(18:1(9Z)/16:2(9Z,12Z)) (MNXM1093374; biggM:mgdg1819Z162n4)

The same reaction in each source database:
- BiGG: Digalactosyl-diacylglycerol(18:1(9Z)/16:2(9Z,12Z)) + 1,2-Diacyl-sn-glycerol(16:1(9Z)/16:2(9Z,12Z)) = 1,2-Diacyl-3-O-galactosyl-sn-glycerol(16:1(9Z)/16:2(9Z,12Z)) + 1,2-Diacyl-3-O-galactosyl-sn-glycerol(18:1(9Z)/16:2(9Z,12Z))

Names: Galactolipid galactosyltransferase(18:1(9Z)/16:2(9Z,12Z))

Source identifiers: BiGG GGGT_OLE_HDDE_10_h
MetaNetX MNXR157681
